A biochemical reaction

[Equation]
L-Threonine <=> 2-Oxobutanoate + Ammonia

[Compounds]
* Ammonia (C00014, NH3)
* 2-Oxobutanoate (C00109, C4H6O3)
* L-Threonine (C00188, C4H9NO3)

[Substrate-product pairs]
* 2-Oxobutanoate / L-Threonine (RC00418)

[Pathways]
* Glycine, serine and threonine metabolism (map00260)
* Valine, leucine and isoleucine biosynthesis (map00290)
* Metabolic pathways (map01100)
* Biosynthesis of secondary metabolites (map01110)
* Biosynthesis of amino acids (map01230)

[Modules]
* Isoleucine biosynthesis, threonine => 2-oxobutanoate => isoleucine (M00570)

This reaction is L-threonine ammonia-lyase (2-oxobutanoate-forming).
KEGG reaction R00996

[Enzymes]
* threonine ammonia-lyase (EC 4.3.1.19)

[Orthologs]
* threonine dehydratase (ilvA, tdcB, K01754): budding yeast ILV1; Arabidopsis OMR1; E. coli tdcB, ilvA
* L-serine/L-threonine ammonia-lyase (SDS, SDH, K17989): human SDS, SDSL; budding yeast CHA1

[Comment]
* multi-step reaction
* possibly intermediate (see, R08637)

[Cross-references]
* RHEA: 22111
